Slc6a4 (MGI:MGI:96285)
GO-CAM causal activity model. Organism: Mus musculus.

Annotated activities:
- Slc6a4 acts causally upstream of or within serotonin uptake [PMID 16024787]
- Slc6a4 acts causally upstream of or within obsolete cellular response to organic substance [PMID 18794345]
- Slc6a4 has monoamine transmembrane transporter activity [PMID 16024787]